A biochemical reaction

Equation:
3'-Ribonucleotide + H2O <=> Ribonucleoside + Orthophosphate

Compounds:
* H2O (C00001, H2O)
* Orthophosphate (C00009, H3PO4)
* Ribonucleoside (C00911, C5H9O4R)
* 3'-Ribonucleotide (C02508, C5H10O7PR)

Substrate-product pairs:
* Ribonucleoside / 3'-Ribonucleotide (RC00078)

Name of this reaction: 3'-ribonucleotide phosphohydrolase
KEGG reaction R03060

Enzymes:
* 3'-nucleotidase (EC 3.1.3.6)

Comment:
* general reaction

Cross-references:
* RHEA: 10147
